Regulator: ramipril
Type: chemical
Organism: Homo sapiens
Identifier: CHEBI:8774

Targets:
- ramipril (chemical) down-regulates the activity of ACE by chemical inhibition. PMID 6097265